Curated chemical-gene interactions, Comparative Toxicogenomics Database (part 1 of 2)
Organism: Rattus norvegicus

The compound results in increased expression of mRNA:
- Abhd5, Acsbg1, Ahsg, Akap5, Alb, Arg1, Arl11, Atp1b1, Atp6v0d2, Atp6v1a, Batf, Bcl2a1, Bhlhe41, Brms1l, C2, C2cd4b, C4bpa, C5, C7, Canx, Capg, Ccdc146, Ccl19, Ccl2, Ccl20, Ccl3, Ccl7, Ccnb2, Cd14, Cd302, Cd68, Ceacam4, Cfb, Cfi, Ch25h, Chi3l1, Chst1, Cks2, Cldn10, Col17a1, Cotl1, Cpb2, Cry1, Ctsh, Ctsk, Cx3cl1, Cxadrl1, Cxcl1, Cxcl10, Cxcl11, Cxcl13, Cxcl17, Cxcl2, Cxcl6, Cxcl9, Cyp2c23, Dab2, Degs2, Dok3, Duox1, Eif4e3, Enpp2, Enpp3, F3, Tf, Fabp4, Fam3b, Fcgr2b, Fetub, Fgg, Fxyd3, Gc, Gch1, Golph3, Hcar2, Hk3, Hmox1, Hp, Hpx, Ifi30, Igsf7, Il1r2, Il1rn, Iqgap1, Itih1, Klk6, Kng1, Lcn2, Lgmn, Lpo, Ltb, Ly6c, Ly6i, Mal2, Mapre1, Mier1, Mmp12, Ms4a6a, Msn, Mt1a, Muc1, Mug1, Mup4, Mylk2, Myo5a, Naaa, Nabp1, Net1, Noxo1, Npm1, Otulinl, P2ry2, Pdzk1ip1, Pf4, Phyhd1, Pigr, Qsox1, Rab7b, Retnla, Rgs1, Rmdn2, Rnase9, Rnaset2, Rrm2, RT1-DMa, Sema4a, Serpina3c, Serpine2, Sh3bgrl, Slc11a2, Slc13a2, Slc16a11, Slc16a3, Slc26a4, Slc47a1, Slc7a7, Spi1, Spp1, Stfa2l2, Stra6l, Sv2b, Tc2n, Tgoln2, Tiam1, Tmem45b, Tnfsf13, Trem2, Ubd, Zbtb16, Zc3h11a, Zfand2a (PMID 22431001)
- Aldh3b1, Aox4, Apbb1ip, Arrb2, Arsb, Bmal1, Btk, C5ar1, Cacna1e, Camp, Card11, Card14, Card9, Ccl21, Ccr1, Ccr3, Cd19, Cd33, Cd4, Cd72, Cdh2, Cdkn1a, Chrm4, Clec7a, Cnr2, Comt, Cr2, Csf2rb, Csf3r, Ctsd, Ctsf, Ctss, Ctsz, Cxcl14, Cxcr1, Cxcr3, Cxcr5, Cybb, Cyp2u1, Cyth4, Dmbt1, Dsc2, Fcar, Fcer1g, Fcgr1a, Fcgr3a, Gaa, Gabrr1, Galc, Gm2a, Gna15, Gstm4, Hgd, Htr2c, Icos, Igh-6, IGHM, Il18, Il23r, Il7r, Kcne3, Kcnn3, Laptm5, Lcp2, Lepr, Lilrb3, Lipa, Lsp1, Map3k7, Mrc1, Ms4a1, Ncf4, Npc2, Nt5e, Olr1, Orai2, Oscar, Osm, P2ry1, P2ry10b, P2ry13, P2ry6, Parvg, Pax8, Pik3ap1, Pik3r6, Pla2g15, Pla2g2d, Plcb2, Plcd1, Pld1, Pparg, Ppt1, Prcp, Prex1, Prkcb, Prxl2b, Ptk2b, Ptpn6, Ptprc, Rac2, Raet1l, RT1-A1, RT1-Bb, RT1-CE16, RT1-CE5, RT1-CE6, RT1-CE7, RT1-CE9-ps1, RT1-DOa, RT1-S2, RT1-T24-3, Rxfp2, Selplg, Sema4d, Serpinb10, Serpinb1a, Sh3bp2, Siglec1, Sirpa, Slc11a1, Slc7a8, Sstr1, Syk, Tac1, Tbxas1, Tcf7l2, Tgfbr1, Tnfrsf13c, Tnfrsf8, Tnfsf8, Try5, Ulbp1, Vegfd, Was (PMID 32721576)
- Adgre5, Alox5, Alox5ap, Bst1, Casp1, Ccl17, Ccr2, Cd44, Clec4d, Clec4e, Cxcr2, Cyba, Fas, Fos, Fpr1, Il17ra, Il1b, Junb, Ldhc, Lgals3, Mmp8, Mmp9, Myd88, Ncf1, Ncf2, Nfe2l2, Nlrp3, Nos2, P2rx4, Pira2, Ptafr, S100a8, S100a9, Tlr13, Tlr2, Trem1, Xdh (PMID 21602193)
- A2m, Chrdl2, Clec6a-ps1, Dmkn, Fn1, Fxyd2, Hal, Inhba, Itln1, Mcpt1l1, Mmp13, Mrap, Pla2g7, Rab2a, Rnf128, Sctr, Sik1, Snai1, Thbs2, Tmed7, Upk2, Upk3bl1, Vcan, Wt1, Zeb1, Zeb2 (PMID 34779285)
- Arpc2, Atp5f1e, B2m, Capns1, Cma1, Dpysl2, Eola1, Gnai2, Gnas, Gpnmb, Ifi27l2a, Igg-2a, Lta4h, Mgp, Napsa, P4hb, Rbpj, Rpl18, Rps18, Rps25, Sftpa1, Sftpc, Sftpd, Srpra, Tmem223, Uba52 (PMID 18685790)
- Acta2, Col1a1, Col3a1, Vim (PMID 30391304)
- Bax, Becn1, Ptgs2, Tgfb1 (PMID 33749107)
- CXCL8, Il6, Tnf (PMID 27714660)
- Dnm1l, Fis1 (PMID 31034866)
- Cat (PMID 8063194)
- Smad3 (PMID 38491797)
- Sod1 (PMID 1316905)
- Sod2 (PMID 12788471)

The compound results in decreased expression of mRNA:
- Ace3, Actc1, Adcy1, Adh1c, Adh7, Aldh3a1, Angpt2, Aox1, Atp1a2, Atp1b4, Bambi, Bmp2, C4a, Cacna1h, Cacnb4, Calcrl, Camk2a, Ccnd2, Cd34, Cftr, Chrna4, Cldn11, Cntn1, Col11a2, Col6a3, Col6a6, Creb5, Cyp2b2, Cyp2e1, Cysltr2, Ddc, Dmd, Edn3, Epha3, Epha4, Epha8, Ephx2, F13a1, F2r, F2rl1, Fgf1, Flnc, Fzd2, Gal, Glp1r, Gpx2, Gsta1, Hba-a3, Hlf, Itga11, Itga2, Itga9, Kcnk2, Kcnk3, Kcnmb1, L1cam, Lamc2, Lep, Lrrc4b, Marcksl1, Mc2r, Mc5r, Mcpt8, Mmp2, Muc5b, Myl9, Nr4a1, Nudt12, Per3, Ppp3ca, Ptgs2, Rbp7, Sema3a, Sema3c, Sema3d, Sema3e, Sema4g, Sema5a, Sema6d, Serpina1, Serpinb9, Serpinf1, Sfrp2, Sfrp5, Sgca, Sgcd, Shh, Slit2, Sstr4, Sv2c, Tbxa2r, Tgfb2, Tgfb3, Thbs2, Tnc, Tnfrsf11b, Tnxb, Tpm2, Tubb4a, Wnt11, Wnt5a, Wnt5b (PMID 32721576)
- Actg2, Acvrl1, Adcy2, Akr1c14, Alox15, Aplnr, Ass1, Atp2a3, Cdc42ep2, Col14a1, Col15a1, Col1a1, Col3a1, Col4a1, Col5a1, Col5a2, Col6a1, Colec12, Cox8b, Cyp1a1, Des, Dlk1, Ecm1, Egflam, Eln, Emcn, Epb41l3, Fbn1, Hoxb5, Hpgd, Igfbp6, Itga1, Lama2, Loxl1, Lrrn3, Ltbp3, Lum, Mamdc2, Map4, Mfap5, Msln, Mxra8, Ndn, Nell1, Nid1, Nid2, Olfml3, Plcb1, Pola2, Postn, Ptp4a3, Rgs4, Scara3, Scn3b, Selenom, Slc29a1, Slc38a5, Smtn, Sox18, Sparc, Spink8, Spon2, Tesc, Trib2, Vtn, Wif1 (PMID 22431001)
- Abcb1b, Ackr4, Arhgap29, Bmp6, C17h5orf24, Clstn2, Enpp6, Fam163a, Gal3st3, Gnai1, Hepacam2, Kcnq5, Krt15, Krt76, Pde8b, RGD1311300, Sdr9c7, Sema3g, Serbp1, Sf3b1, Slco1a4, Snrk, Tanc1, Tmem100, Tmem255a, Tspan7 (PMID 34779285)
- Bnip3, Bnip3l, Ppargc1a, Prkn (PMID 38523403)
- Mfn1, Mfn2 (PMID 31034866)
- Bcl2 (PMID 33749107)
- Calca (PMID 17365031)
- Cat (PMID 21602193)
- Cdh1 (PMID 30391304)

The compound results in increased expression of protein:
- Bbc3, Casp9, Nos2, Socs3, Tp53, Zc3h12a (PMID 26865670)
- Atf6, Casp12, Ddit3, Ern1, Hspa5 (PMID 31028789)
- Cdh2, Col1a1, Col3a1, Tgfbr1 (PMID 34779285)
- Gli1, Gli2, Shh, Smo (PMID 31181250)
- Smad3, Tgfb1, Vim (PMID 25733726)
- Acta2, Marco (PMID 30391304)
- Ccl2, Cxcl2 (PMID 21602193)
- Il6, Tnf (PMID 32721576)
- Zeb1, Zeb2 (PMID 38491797)
- Cd36 (PMID 38061438)
- Fn1 (PMID 32097614)
- Ogg1 (PMID 23178243)
- Sod2 (PMID 8063194)

The compound results in decreased expression of protein:
- mt-Co1, Mfn2, mt-Nd1, Sdha, Uqcrq (PMID 38523403)
- Chpt1, Ppargc1a (PMID 38061438)
- Gli3, Ptch1 (PMID 31181250)
- Cdh1 (PMID 25733726)
- Nox4 (PMID 38621634)
- Sulf1 (PMID 29673857)
- Tjp1 (PMID 38491797)

The compound analog results in increased expression of protein:
- Flt4, Lyve1, Prox1, Ptprc, Vegfc, Vegfd (PMID 37244296)
- Becn1, Snca (PMID 27613482)

The compound results in increased activity of protein:
- Acly, Fasn (PMID 1647683)
- Nfe2l2 (PMID 23973437)

The compound analog results in decreased phosphorylation of protein:
- Akt1, Mtor, Rps6kb1 (PMID 27613482)

The compound analog results in decreased expression of protein:
- Prkn, Uchl1 (PMID 27613482)
- Cdh5 (PMID 37244296)

The compound results in increased phosphorylation of protein:
- Mapk1, Mapk3 (PMID 26865670)
- H2ax (PMID 23178243)

The compound affects the expression of mRNA:
- Mup5, Nr1d1 (PMID 22431001)
- Il10 (PMID 27714660)

The compound analog results in increased secretion of protein:
- Il1b, Il6, Tnf (PMID 22939914)

The compound results in decreased activity of protein:
- Cat (PMID 33749107)
- Txn1 (PMID 23973437)

The compound results in increased secretion of protein:
- Il6, Tnf (PMID 17301066)

The compound analog results in increased phosphorylation of protein:
- Mapk1, Mapk3 (PMID 37244296)

The compound results in decreased expression of:
- Mir204 (PMID 38491797)

Interactions in context:
- AGT protein modified form inhibits the reaction [the compound results in increased expression of ACTA2 protein] (PMID 31181250)
- Captopril inhibits the reaction [the compound results in increased expression of ACTA2 protein] (PMID 31181250)
- [goralatide co-treated with Captopril] inhibits the reaction [the compound results in increased expression of ACTA2 protein] (PMID 31181250)
- goralatide inhibits the reaction [the compound results in increased expression of ACTA2 protein] (PMID 31181250)
- MIR204 inhibits the reaction [the compound results in increased expression of ACTA2 protein] (PMID 38491797)
- Poly G inhibits the reaction [the compound results in increased expression of ACTA2 mRNA] (PMID 30391304, 31028789)
- Poly G inhibits the reaction [the compound results in increased expression of ACTA2 protein] (PMID 30391304, 31028789)
- tanshinone inhibits the reaction [the compound results in increased expression of ACTA2 protein] (PMID 32097614)
- TGFBR1 protein inhibits the reaction [MIR204 inhibits the reaction [the compound results in increased expression of ACTA2 protein]] (PMID 38491797)
- TGFBR1 protein promotes the reaction [the compound results in increased expression of ACTA2 protein] (PMID 38491797)
- AGT protein modified form inhibits the reaction [the compound results in decreased expression of GLI3 protein] (PMID 31181250)
- AGT protein modified form inhibits the reaction [the compound results in decreased expression of PTCH1 protein] (PMID 31181250)
- AGT protein modified form inhibits the reaction [the compound results in increased expression of GLI1 protein] (PMID 31181250)
- AGT protein modified form inhibits the reaction [the compound results in increased expression of GLI2 protein] (PMID 31181250)
- AGT protein modified form inhibits the reaction [the compound results in increased expression of SHH protein] (PMID 31181250)
- AGT protein modified form inhibits the reaction [the compound results in increased expression of SMO protein] (PMID 31181250)
- Poly G inhibits the reaction [the compound results in increased expression of ATF6 protein] (PMID 31028789)
- Asian ginseng inhibits the reaction [the compound results in increased expression of BAX mRNA] (PMID 33749107)
- ZC3H12A affects the reaction [the compound results in increased expression of BBC3 protein] (PMID 26865670)
- Asian ginseng inhibits the reaction [the compound results in decreased expression of BCL2 mRNA] (PMID 33749107)
- Asian ginseng inhibits the reaction [the compound results in increased expression of BECN1 mRNA] (PMID 33749107)
- BMP7 protein inhibits the reaction [the compound results in decreased expression of CDH1 protein] (PMID 25733726)
- BMP7 protein inhibits the reaction [the compound results in increased expression of SMAD3 protein] (PMID 25733726)
- BMP7 protein inhibits the reaction [the compound results in increased expression of TGFB1 protein] (PMID 25733726)
- BMP7 protein inhibits the reaction [the compound results in increased expression of VIM protein] (PMID 25733726)
- [Poly G co-treated with the compound] results in decreased expression of BNIP3 mRNA (PMID 38523403)
- Poly G inhibits the reaction [the compound results in decreased expression of BNIP3L mRNA] (PMID 38523403)
- Poly G inhibits the reaction [the compound results in increased expression of CASP12 protein] (PMID 31028789)
- ZC3H12A affects the reaction [the compound results in increased expression of CASP9 protein] (PMID 26865670)
- Asian ginseng inhibits the reaction [the compound results in decreased activity of CAT protein] (PMID 33749107)
- MIR204 inhibits the reaction [the compound results in decreased expression of CDH1 protein] (PMID 38491797)
- MIR204 promotes the reaction [TGFBR1 protein promotes the reaction [the compound results in decreased expression of CDH1 protein]] (PMID 38491797)
- Poly G inhibits the reaction [the compound results in decreased expression of CDH1 mRNA] (PMID 30391304, 31028789)
- Poly G inhibits the reaction [the compound results in decreased expression of CDH1 protein] (PMID 30391304, 31028789, 38523403)
- TGFBR1 protein promotes the reaction [the compound results in decreased expression of CDH1 protein] (PMID 38491797)
- MIR204 inhibits the reaction [the compound results in increased expression of CDH2 protein] (PMID 38491797)
- TGFBR1 protein inhibits the reaction [MIR204 inhibits the reaction [the compound results in increased expression of CDH2 protein]] (PMID 38491797)
- TGFBR1 protein promotes the reaction [the compound results in increased expression of CDH2 protein] (PMID 38491797)
- MIR204 inhibits the reaction [the compound results in increased expression of COL1A1 protein] (PMID 38491797)
- Poly G inhibits the reaction [the compound results in increased expression of COL1A1 mRNA] (PMID 30391304, 31028789)
- Poly G inhibits the reaction [the compound results in increased expression of COL1A1 protein] (PMID 38523403)
- MIR204 inhibits the reaction [the compound results in increased expression of COL3A1 protein] (PMID 38491797)
- Poly G inhibits the reaction [the compound results in increased expression of COL3A1 mRNA] (PMID 30391304, 31028789)
- Poly G inhibits the reaction [the compound results in increased expression of COL3A1 protein] (PMID 38523403)
- Poly G inhibits the reaction [the compound results in decreased expression of COX1 protein] (PMID 38523403)
- Poly G inhibits the reaction [the compound results in increased expression of DDIT3 protein] (PMID 31028789)
- [Poly G co-treated with the compound] results in increased expression of DNM1L protein (PMID 38523403)
- Poly G inhibits the reaction [the compound results in increased expression of ERN1 protein] (PMID 31028789)
- MIR204 inhibits the reaction [the compound results in increased expression of FN1 protein] (PMID 38491797)
- tanshinone inhibits the reaction [the compound results in increased expression of FN1 protein] (PMID 32097614)
- TGFBR1 promotes the reaction [the compound results in increased expression of FN1 mRNA] (PMID 38491797)
- TGFBR1 protein inhibits the reaction [MIR204 inhibits the reaction [the compound results in increased expression of FN1 protein]] (PMID 38491797)
- Captopril inhibits the reaction [the compound results in increased expression of GLI1 protein] (PMID 31181250)
- [goralatide co-treated with Captopril] inhibits the reaction [the compound results in increased expression of GLI1 protein] (PMID 31181250)
- goralatide inhibits the reaction [the compound results in increased expression of GLI1 protein] (PMID 31181250)
- Captopril inhibits the reaction [the compound results in increased expression of GLI2 protein] (PMID 31181250)
- [goralatide co-treated with Captopril] inhibits the reaction [the compound results in increased expression of GLI2 protein] (PMID 31181250)
- goralatide inhibits the reaction [the compound results in increased expression of GLI2 protein] (PMID 31181250)
- Captopril inhibits the reaction [the compound results in decreased expression of GLI3 protein] (PMID 31181250)
- [goralatide co-treated with Captopril] inhibits the reaction [the compound results in decreased expression of GLI3 protein] (PMID 31181250)
- goralatide inhibits the reaction [the compound results in decreased expression of GLI3 protein] (PMID 31181250)
- Poly G inhibits the reaction [the compound results in increased expression of HSPA5 protein] (PMID 31028789)
- Asian ginseng inhibits the reaction [the compound results in increased expression of IL1B mRNA] (PMID 33749107)
- Poly G inhibits the reaction [the compound results in increased expression of MARCO protein] (PMID 30391304, 31028789, 38523403)
- Poly G inhibits the reaction [the compound results in decreased expression of MFN2 protein] (PMID 38523403)
- MIR204 inhibits the reaction [the compound results in decreased expression of TJP1 protein] (PMID 38491797)
- MIR204 inhibits the reaction [the compound results in increased expression of SMAD3 protein] (PMID 38491797)
- MIR204 inhibits the reaction [the compound results in increased expression of TGFBR1 protein] (PMID 38491797)
- MIR204 inhibits the reaction [the compound results in increased expression of VIM protein] (PMID 38491797)
- MIR204 inhibits the reaction [the compound results in increased expression of ZEB1 protein] (PMID 38491797)
- MIR204 inhibits the reaction [the compound results in increased expression of ZEB2 protein] (PMID 38491797)
- MIR204 promotes the reaction [TGFBR1 protein promotes the reaction [the compound results in decreased expression of TJP1 protein]] (PMID 38491797)
- TGFBR1 protein inhibits the reaction [MIR204 inhibits the reaction [the compound results in increased expression of SMAD3 protein]] (PMID 38491797)
- TGFBR1 protein inhibits the reaction [MIR204 inhibits the reaction [the compound results in increased expression of VIM protein]] (PMID 38491797)
- TGFBR1 protein inhibits the reaction [MIR204 inhibits the reaction [the compound results in increased expression of ZEB1 protein]] (PMID 38491797)
- [the compound co-treated with Sirolimus] results in decreased phosphorylation of MTOR protein (PMID 33720480)
- Poly G inhibits the reaction [the compound results in decreased expression of ND1 protein] (PMID 38523403)
- Niacin inhibits the reaction [the compound results in increased expression of and results in increased activity of NOS2 protein] (PMID 15182488)
- [the compound analog co-treated with Cadmium Chloride] results in increased expression of NOS2 protein (PMID 22898625)
- the compound results in increased expression of and results in increased activity of NOS2 protein (PMID 15182488)
- Poly G inhibits the reaction [the compound results in decreased expression of PPARGC1A mRNA] (PMID 38523403)
- Poly G inhibits the reaction [the compound results in decreased expression of PPARGC1A protein] (PMID 38523403)
- [Poly G co-treated with the compound] results in decreased expression of PRKN mRNA (PMID 38523403)
- Captopril inhibits the reaction [the compound results in decreased expression of PTCH1 protein] (PMID 31181250)
- [goralatide co-treated with Captopril] inhibits the reaction [the compound results in decreased expression of PTCH1 protein] (PMID 31181250)
- goralatide inhibits the reaction [the compound results in decreased expression of PTCH1 protein] (PMID 31181250)
- Asian ginseng inhibits the reaction [the compound results in increased expression of PTGS2 mRNA] (PMID 33749107)
- [the compound analog co-treated with Cadmium Chloride] results in increased expression of PTGS2 protein (PMID 22898625)
- Poly G inhibits the reaction [the compound results in decreased expression of SDHA protein] (PMID 38523403)
- Captopril inhibits the reaction [the compound results in increased expression of SHH protein] (PMID 31181250)
- [goralatide co-treated with Captopril] inhibits the reaction [the compound results in increased expression of SHH protein] (PMID 31181250)
- goralatide inhibits the reaction [the compound results in increased expression of SHH protein] (PMID 31181250)
- TGFBR1 promotes the reaction [the compound results in increased expression of SMAD3 mRNA] (PMID 38491797)
- Captopril inhibits the reaction [the compound results in increased expression of SMO protein] (PMID 31181250)
- [goralatide co-treated with Captopril] inhibits the reaction [the compound results in increased expression of SMO protein] (PMID 31181250)
- goralatide inhibits the reaction [the compound results in increased expression of SMO protein] (PMID 31181250)
- Acetylcysteine inhibits the reaction [the compound analog results in increased expression of SNCA protein] (PMID 27613482)
- [the compound analog co-treated with Cadmium Chloride] results in increased expression of SOD1 protein (PMID 22898625)
- [Poly G co-treated with the compound] results in increased expression of TFAM protein (PMID 38523403)
- 2-(4-morpholinyl)-8-phenyl-4H-1-benzopyran-4-one promotes the reaction [the compound results in increased expression of TGFB1 protein] (PMID 33720480)
- Asian ginseng inhibits the reaction [the compound results in increased expression of TGFB1 mRNA] (PMID 33749107)
- Sirolimus inhibits the reaction [the compound results in increased expression of TGFB1 protein] (PMID 33720480)
- TGFBR1 protein promotes the reaction [the compound results in decreased expression of TJP1 protein] (PMID 38491797)
- TGFBR1 protein promotes the reaction [the compound results in increased expression of VIM protein] (PMID 38491797)
- TGFBR1 protein promotes the reaction [the compound results in increased expression of ZEB1 protein] (PMID 38491797)
- TGFBR1 protein promotes the reaction [the compound results in increased expression of ZEB2 protein] (PMID 38491797)
- 2-(4-morpholinyl)-8-phenyl-4H-1-benzopyran-4-one promotes the reaction [the compound results in increased expression of TNF protein] (PMID 33720480)
- Acetylcysteine inhibits the reaction [the compound results in increased expression of TNF protein] (PMID 33720480)
- Asian ginseng inhibits the reaction [the compound results in increased expression of TNF mRNA] (PMID 33749107)
- the compound inhibits the reaction [Lipopolysaccharides results in increased secretion of TNF protein] (PMID 8454952)
- Sirolimus inhibits the reaction [the compound results in increased expression of TNF protein] (PMID 33720480)
- ZC3H12A affects the reaction [the compound results in increased expression of TP53 protein] (PMID 26865670)
- Poly G inhibits the reaction [the compound results in increased expression of VIM mRNA] (PMID 30391304, 31028789)
- Poly G inhibits the reaction [the compound results in increased expression of VIM protein] (PMID 30391304, 31028789)
- 2-(4-morpholinyl)-8-phenyl-4H-1-benzopyran-4-one inhibits the reaction [the compound results in increased expression of ZC3H12A protein] (PMID 26865670)
- pyrazolanthrone inhibits the reaction [the compound results in increased expression of ZC3H12A protein] (PMID 26865670)
- SB 203580 inhibits the reaction [the compound results in increased expression of ZC3H12A protein] (PMID 26865670)
- U 0126 inhibits the reaction [the compound results in increased expression of ZC3H12A protein] (PMID 26865670)
- ZC3H12A results in increased susceptibility to the compound (PMID 26865670)

Effects on cell and tissue processes:
- the compound results in increased alternative mRNA splicing, via spliceosome, in Lung (PMID 32721576)
- [the compound results in increased alternative mRNA splicing, via spliceosome] which results in increased expression of ABCF2 mRNA alternative form, in Lung (PMID 32721576)
- [the compound results in increased alternative mRNA splicing, via spliceosome] which results in increased expression of ADGRG2 mRNA alternative form, in Lung (PMID 32721576)
- [the compound results in increased alternative mRNA splicing, via spliceosome] which results in increased expression of ADGRG6 mRNA alternative form, in Lung (PMID 32721576)
- [the compound results in increased alternative mRNA splicing, via spliceosome] which results in increased expression of AKAP13 mRNA alternative form, in Lung (PMID 32721576)
- [the compound results in increased alternative mRNA splicing, via spliceosome] which results in increased expression of ALDH2 mRNA alternative form, in Lung (PMID 32721576)
- [the compound results in increased alternative mRNA splicing, via spliceosome] which results in increased expression of ATOX1 mRNA alternative form, in Lung (PMID 32721576)
- [the compound results in increased alternative mRNA splicing, via spliceosome] which results in increased expression of BRD8 mRNA alternative form, in Lung (PMID 32721576)
- [the compound results in increased alternative mRNA splicing, via spliceosome] which results in increased expression of BTBD16 mRNA alternative form, in Lung (PMID 32721576)
- [the compound results in increased alternative mRNA splicing, via spliceosome] which results in increased expression of CASK mRNA alternative form, in Lung (PMID 32721576)
- [the compound results in increased alternative mRNA splicing, via spliceosome] which results in increased expression of CCDC146 mRNA alternative form, in Lung (PMID 32721576)
- [the compound results in increased alternative mRNA splicing, via spliceosome] which results in increased expression of CD44 mRNA alternative form, in Lung (PMID 32721576)
- [the compound results in increased alternative mRNA splicing, via spliceosome] which results in increased expression of CFAP20DC mRNA alternative form, in Lung (PMID 32721576)
- [the compound results in increased alternative mRNA splicing, via spliceosome] which results in increased expression of CYB561 mRNA alternative form, in Lung (PMID 32721576)
- [the compound results in increased alternative mRNA splicing, via spliceosome] which results in increased expression of DCTN5 mRNA alternative form, in Lung (PMID 32721576)
- [the compound results in increased alternative mRNA splicing, via spliceosome] which results in increased expression of DGKG mRNA alternative form, in Lung (PMID 32721576)

Compound: Silicon Dioxide (MeSH D012822)
